# L-Rhamnose <=> L-Rhamnofuranose
KEGG reaction R02438

Equation:
L-Rhamnose <=> L-Rhamnofuranose

Compounds:
  L-Rhamnose (C00507, C6H12O5)
  L-Rhamnofuranose (C02431, C6H12O5)

Substrate-product pairs:
  L-Rhamnose / L-Rhamnofuranose (RC00715)

Pathways:
  Fructose and mannose metabolism (map00051)
  Metabolic pathways (map01100)
  Microbial metabolism in diverse environments (map01120)
